A biochemical reaction

Equation:
D-Glucose + NADP+ <=> D-Glucono-1,5-lactone + NADPH + H+

Compounds:
  NADPH (C00005, C21H30N7O17P3)
  NADP+ (C00006, C21H29N7O17P3)
  D-Glucose (C00031, C6H12O6)
  H+ (C00080, H)
  D-Glucono-1,5-lactone (C00198, C6H10O6)

Substrate-product pairs:
  NADPH / NADP+ (RC00001)
  D-Glucose / D-Glucono-1,5-lactone (RC00066)

Pathways:
  Pentose phosphate pathway (map00030)
  Metabolic pathways (map01100)
  Biosynthesis of secondary metabolites (map01110)
  Carbon metabolism (map01200)

The reaction described above: D-glucose:NADP+ 1-oxidoreductase
KEGG reaction R07147

Enzymes:
  glucose 1-dehydrogenase (NADP+) (EC 1.1.1.119)
  aldose 1-dehydrogenase [NAD(P)+] (EC 1.1.1.359)
  glucose/galactose 1-dehydrogenase (EC 1.1.1.360)

Orthologs:
  glucose/galactose 1-dehydrogenase (NADP+) (gdh2, gdhA, K18124)
  aldose 1-dehydrogenase [NAD(P)+] (ssgdh, K18125)

Cross-references:
  RHEA: 14408
